Reaction: NADH + H+ + 9-cis-Retinal <-> NAD+ + 9-cis-Retinol (SABIO-RK)

Homo sapiens: alcohol dehydrogenase (EC 1.1.1.1), ADH1B (P00325). Source: The specificity of alcohol dehydrogenase with cis-retinoids. Activity with 11-cis-retinol and localization in retina (PMID 15096205).
  NAD+ + 9-cis-Retinol => 9-cis-Retinal + NADH; recombinant; pH 7.5, 25 °C; concentration(9-cis-Retinol) 1.1e-06 to 0.00011 M, concentration(NAD+) 0.0024 M, kcat/Km(9-cis-Retinol) 1350 ± 383.3 M^-1 s^-1, Km(9-cis-Retinol) 1.1e-05 ± 3e-06 M, kcat 0.01483 ± 0.001 s^-1
  9-cis-Retinol + NAD+ => 9-cis-Retinal + NADH; recombinant; pH 7.5, 25 °C; Km(9-cis-Retinol) 2.3e-05 ± 5e-06 M, kcat/Km(9-cis-Retinol) 2667 ± 666.7 M^-1 s^-1, concentration(9-cis-Retinol) 2.3e-06 to 0.00023 M, concentration(NAD+) 0.0024 M, kcat 0.06 ± 0.006667 s^-1
  NADH + 9-cis-Retinal => 9-cis-Retinol + NAD+; recombinant; pH 7.5, 25 °C; kcat 0.03 ± 0.003333 s^-1, kcat/Km(9-cis-Retinal) 2750 ± 583.3 M^-1 s^-1, concentration(9-cis-Retinal) 1.1e-06 to 0.00011 M, Km(9-cis-Retinal) 1.1e-05 ± 2e-06 M, concentration(NADH) 0.001 M
  NADH + 9-cis-Retinal => 9-cis-Retinol + NAD+; recombinant; pH 7.5, 25 °C; concentration(NADH) 0.001 M, kcat/Km(9-cis-Retinal) 1.1e+04 ± 2417 M^-1 s^-1, Km(9-cis-Retinal) 4.1e-06 ± 9e-07 M, concentration(9-cis-Retinal) 4.1e-07 to 4.1e-05 M, kcat 0.045 ± 0.001667 s^-1
Homo sapiens: alcohol dehydrogenase (EC 1.1.1.1), ADH4 (P08319). Source: The specificity of alcohol dehydrogenase with cis-retinoids. Activity with 11-cis-retinol and localization in retina (PMID 15096205).
  NAD+ + 9-cis-Retinol => NADH + 9-cis-Retinal
  NADH + 9-cis-Retinal => NAD+ + 9-cis-Retinol
  values for wildtype isoenzyme ADH1B1, pH 7.5, 25.0 °C: Km(9-cis-Retinal) 1.1e-05 M, kcat(9-cis-Retinal) 0.03 s^-1, kcat/Km(9-cis-Retinal) 2750 M^-1 s^-1, Km(9-cis-Retinol) 1.1e-05 M, kcat(9-cis-Retinol) 0.01483 s^-1, kcat/Km(9-cis-Retinol) 1350 M^-1 s^-1
  values for wildtype isoenzyme ADH1B2, pH 7.5, 25.0 °C: Km(9-cis-Retinal) 4.1e-06 M, kcat(9-cis-Retinal) 0.045 s^-1, kcat/Km(9-cis-Retinal) 1.1e+04 M^-1 s^-1, Km(9-cis-Retinol) 2.3e-05 M, kcat(9-cis-Retinol) 0.06 s^-1, kcat/Km(9-cis-Retinol) 2667 M^-1 s^-1
  values for mutant M141L isoenzyme ADH4, pH 7.5, 25.0 °C: Km(9-cis-Retinal) 2.2e-05 M, kcat(9-cis-Retinal) 0.75 s^-1, kcat/Km(9-cis-Retinal) 3.408e+04 M^-1 s^-1, Km(9-cis-Retinol) 2.9e-05 M, kcat(9-cis-Retinol) 1.667 s^-1, kcat/Km(9-cis-Retinol) 5.75e+04 M^-1 s^-1
Mus musculus: alcohol dehydrogenase (EC 1.1.1.1), Adh1 (P00329). Source: The specificity of alcohol dehydrogenase with cis-retinoids. Activity with 11-cis-retinol and localization in retina (PMID 15096205).
  9-cis-Retinol + NAD+ => NADH + 9-cis-Retinal; recombinant; pH 7.5, 25 °C; Km(9-cis-Retinol) 8e-06 ± 1.1e-06 M, kcat 0.3833 ± 0.01667 s^-1, kcat/Km(9-cis-Retinol) 4.833e+04 ± 7583 M^-1 s^-1, concentration(NAD+) 0.0003 M, concentration(9-cis-Retinol) 8e-07 to 8e-05 M
  NADH + 9-cis-Retinal => 9-cis-Retinol + NAD+; recombinant; pH 7.5, 25 °C; kcat 0.2833 ± 0.01667 s^-1, kcat/Km(9-cis-Retinal) 2.183e+04 ± 3583 M^-1 s^-1, concentration(9-cis-Retinal) 1.3e-06 to 0.00013 M, concentration(NADH) 0.001 M, Km(9-cis-Retinal) 1.3e-05 ± 2e-06 M
Mus musculus: alcohol dehydrogenase (EC 1.1.1.1), Adh4 (Q9QYY9). Source: The specificity of alcohol dehydrogenase with cis-retinoids. Activity with 11-cis-retinol and localization in retina (PMID 15096205).
  9-cis-Retinol + NAD+ => 9-cis-Retinal + NADH; recombinant; pH 7.5, 25 °C; Km(9-cis-Retinol) 2.1e-05 ± 3e-06 M, concentration(NAD+) 0.0024 M, kcat/Km(9-cis-Retinol) 2.683e+05 ± 4e+04 M^-1 s^-1, kcat 5.667 ± 0.25 s^-1, concentration(9-cis-Retinol) 2.1e-06 to 0.00021 M
  9-cis-Retinal + NADH => NAD+ + 9-cis-Retinol; recombinant; pH 7.5, 25 °C; concentration(9-cis-Retinal) 1.5e-06 to 0.00015 M, kcat/Km(9-cis-Retinal) 2.133e+05 ± 2.9e+04 M^-1 s^-1, Km(9-cis-Retinal) 1.5e-05 ± 2e-06 M, kcat 3.167 ± 0.08333 s^-1, concentration(NADH) 0.00077 M